Pathway figure: IIS/TOR signaling pathway in fat body and the central nervous system of Drosophila
Paper: Mechanisms regulating nutrition-dependent developmental plasticity through organ-specific effects in insects. Takashi Koyama, et al. Front Physiol. 2013;4:263. PMC3783933, Figure 1
Automatic matches of the figure's words to Homo sapiens gene names (unchecked): PTEN, ALK, TSC1, TSC2, RHEB

Caption: The IIS/TOR signaling pathway in fat body and the central nervous system of Drosophila. (A) In Drosophila, three of the eight ILPs, ILP2, ILP3, and ILP5 are expressed in a set of neurosecretory cells in the central nervous system (CNS) (Brogiolo et al., ; Ikeya et al., ). These ILPs activate insulin/insulin-like growth factor signaling (IIS) in peripheral tissues like the fat body cells. In the fat body, the ILPs bind to and activate the Insulin Receptor (InR), which in turn activates Chico, the insulin receptor substrate. This activation initiates a phosphokinase signal transduction cascade that involves phosphatidylinositide 3-kinase (PI3K), the phosphoinositide-dependent protein kinase 1 (PDK) and the protein kinase Akt (Sarbassov et al., ). The phosphatase and tensin homolog (PTEN) catalysis the reverse reaction promoted by PI3K, thereby inhibiting the IIS pathway (Goberdhan et al., ; Gao et al., ). When activated, Akt promotes cell growth by inhibiting the transcription factor Forkhead Box class O (FoxO) (Junger et al., ), which activates the 4E-Binding Protein (4EBP), a translational repressor (Miron and Sonenberg, ). Furthermore, Akt suppresses the negative regulators of the Target of Rapamycin (TOR) pathway, Tuberous Sclerosis Complex 1 and 2 (TSC1/2) (Gao and Pan, ; Gao et al., ). TOR activity itself is enhanced by high concentrations of intracellular amino acids (Gao et al., ) via the Ras Homolog Enhanced in Brain (RHEB; Garami et al., ). TOR activity promotes cell growth by enhancing translation and ribosome biogenesis through inhibition of the 4EBP and activation of the ribosomal protein S6 kinase (S6K). TOR also stimulates rRNA synthesis by activating the Transcriptional Intermediary Factor 1A (TIF-1A) (Hietakangas and Cohen, ). Lastly, TOR promotes bulk endocytosis and inhibits autophagy. TOR feeds back on the IIS pathway by regulating Akt in a cell autonomous manner (Hietakangas and Cohen, ). (B) In the CNS two ILPs, ILP3 and ILP6, are secreted by surface glia and activate the IIS pathway in the neuroblasts to regulate the growth of this tissue (Chell and Brand, ; Sousa-Nunes et al., ). The anaplastic lymphoma kinase (Alk) and its ligand, Jelly belly (Jeb) promote growth of neuroblasts in starved larvae (Cheng et al., ). Alk promotes CNS growth in starved conditions by suppressing InR and directly stimulating PI3K activity. IIS components are shown in green, TOR pathway components are shown in blue and Jeb/Alk components are shown in orange.
